hsa-miR-642a-3p
Homo sapiens, miRTarBase

Content: experimentally tested microRNA to target interactions; genes are those of the organism named

Weak evidence from HITS-CLIP, PMID 19536157 (4):
- SDHAF2 (succinate dehydrogenase complex assembly factor 2)
- RANBP2 (RAN binding protein 2)
- MTF2 (metal response element binding transcription factor 2)
- KRTAP19-1 (keratin associated protein 19-1)

Weak evidence from HITS-CLIP, PMID 22927820 (1):
- HNRNPU (heterogeneous nuclear ribonucleoprotein U)

Weak evidence from HITS-CLIP, PMID 23313552 (8):
BRWD1 C5orf15 CRTC3 FOLR1 INSIG1 MTMR12 PDE4D SPPL2A

Weak evidence from HITS-CLIP, PMID 23824327 (30):
ABCA12 EXOC5 CACNA1B BAZ2A MPP2 ABHD17B MYO1H KIAA0408 HIP1 ITPKC RPL18A LRTM1 MVK MTCL3 PNMA8A NDUFB5 ACAP2 SPTLC3 YY2 SIGLEC9 ATXN3 OTUD7A SGIP1 PINX1 PIGS
SMYD1 MTX3 SHROOM1 COX18 SNRPD1

Weak evidence from HITS-CLIP, PMID 24906430 (1):
SYK

Weak evidence from HITS-CLIP, PMID 27418678 (1):
- KCNJ12 (potassium inwardly rectifying channel subfamily J member 12)

Weak evidence from HITS-CLIP, PMID 28735896 (1):
- CMTM6 (CKLF like MARVEL transmembrane domain containing 6)

Weak evidence from PAR-CLIP, PMID 20371350 (4):
- ZNF350 (zinc finger protein 350)
- DNAAF11 (dynein axonemal assembly factor 11)
- HMGB1 (high mobility group box 1)
- ZSWIM1 (zinc finger SWIM-type containing 1)

Weak evidence from PAR-CLIP, PMID 21572407 (5):
- GPRASP3 (G protein-coupled receptor associated sorting protein family member 3)
- MAP3K5 (mitogen-activated protein kinase kinase kinase 5)
- NRAS (NRAS proto-oncogene, GTPase)
- SYNCRIP (synaptotagmin binding cytoplasmic RNA interacting protein)
- ZNF543 (zinc finger protein 543)

Weak evidence from PAR-CLIP, PMID 22012620 (3):
AGPAT5 QSER1 ZNF257

Weak evidence from PAR-CLIP, PMID 22291592 (1):
NCBP3

Weak evidence from PAR-CLIP, PMID 23592263 (14):
USP22, FOXN3, RNF168, SH3PXD2A, MEF2D, TRAM1, GRK2, EXOG, CDC25B, LARP4B, OXR1, AFF4, SETD3, EOGT

Weak evidence from PAR-CLIP, PMID 24398324 (2):
PPP4R3A TXNIP

Weak evidence from PAR-CLIP, PMID 26701625 (3):
BZW1, CDKN1A, SH3GL1

Weak evidence from PAR-CLIP, PMID 27292025 (4):
SSX2, MRPL57, GALNT6, SSX2B
